Organism: Gallus gallus

Ligands in cell-cell communication lists:
- SEMA3A (Semaphorin-3A): listed by ConnectomeDB2025; inferred from the human pair; PMID 10520994, 11239433, 19020035
- SEMA3F: listed by ConnectomeDB2025; inferred from the human pair; PMID 11239433, 26156437, 15721238, 25143608
- SEMA3G: listed by ConnectomeDB2025; inferred from the human pair; PMID 32365351
- SEMA5A: listed by ConnectomeDB2025; inferred from the human pair; PMID 25313870, 26633812
- SEMA6C: listed by ConnectomeDB2025; inferred from the human pair; PMID 17145500, 22632726
- SEMA6D: listed by ConnectomeDB2025; PMID 14977921, 17145500, 22632726
- SLIT1: listed by ConnectomeDB2025; inferred from the human pair; PMID 25485759
- SLIT2: listed by ConnectomeDB2025; inferred from the human pair; PMID 25485759
- SLIT3: listed by ConnectomeDB2025; inferred from the human pair; PMID 25485759, 39386533

Receptor: PLXNA1